Organism: Vibrio vulnificus (strain CMCP6)

Sub-pathway: AMP from IMP
Step 1 of 2: Adenylosuccinate synthetase, gene purA (VV1_1299), UniProt Q8DCU4, EC 6.3.4.4
  IMP + L-aspartate + GTP = N(6)-(1,2-dicarboxyethyl)-AMP + GDP + phosphate + 2 H(+) [RHEA:15753]
  Cofactors: Mg(2+)
  Location: Cytoplasm
  Evidence for the pathway: by sequence model

Pathway: AMP biosynthesis via de novo pathway (purine metabolism) in Vibrio vulnificus (strain CMCP6).
